# IFNA2
Type: protein
Organism: Homo sapiens
Identifier: P01563
Protein name: Interferon alpha-2

Targets:
IFNA2 stabilizes ISGF3 complex (complex). PMID 22171011
IFNA2 increases the expression of HLA-B by transcriptional regulation (indirect). PMID 2507660